Pathway figure: Proposed regulatory mechanisms of blood circulation for hypoxic adaptation in Tibetan chickens
Paper: Comparative transcriptomic and proteomic analyses provide insights into functional genes for hypoxic adaptation in embryos of Tibetan chickens. Ying Zhang, et al. Sci Rep. 2020;10:11213. PMC7343830, F6
Candidate Homo sapiens genes, from OCR of the figure and alias matching: MTOR, HK2, CTSA, NLN, PLCB1, MLST8, NUMB, VAV2, HSPB1, EMP2, STK4, APOH, CASQ2, ACE2, NCALD, AGT

Caption: Proposed regulatory mechanisms of blood circulation for hypoxic adaptation in Tibetan chickens. These genes, marked with red color, are involved in HIF-1, VEGF, MAPK, mTOR, PI3K-Akt, Notch, Insulin, focal adhesion signaling pathway, Renin-angiotensin system, vascular smooth muscle contraction and oxygen binding. These pathways and genes indicate Tibetan chickens adapt to hypoxia by regulating angiogenesis and promoting blood circulation (green circles).
